Caption: In detailed study, Tamaru documented an interesting dichotomy between inverse demand hetero-[4 + 2] and [2 + 2] cycloadditions of allenamides (). Depending upon the alkene substitution pattern, allenamides can react with siloxydienes, enol ethers, and allylsilanes to either undergo [2 + 2] cycloadditions to exclusively provide cyclobutane derivatives, or a hetero-[4 + 2] cycloaddition pathway with a vinyl N-acyl imine intermediate resulting from an initial 1,3-Ts shift. While details of this excellent and thorough investigation will not be digested here and can be found in the original paper, see Section 3.6.5 for discussions on the 1,3-Ts-shift–inverse demand hetero-[4 + 2] cycloaddition cascade.
Paper: Allenamides: A Powerful and Versatile Building Block in Organic Synthesis. Ting Lu, et al. Chem Rev. ;113(7):4862-4904. PMC4539064, SF112
Pathway figure: In detailed study, Tamaru documented an interesting dichotomy between inverse demand hetero-[4 + 2] and [2 + 2] cycloadditions of allenamides ()
